One subsystem of Kim2021 - Development of a Genome-Scale Metabolic Model and Phenome Analysis of the Probiotic Escherichia coli Strain Nissle 1917 (BioModels BIOMD0000001062), a genome-scale metabolic model of Escherichia coli: 32 reactions and 7 genes.
The model assigns no subsystems; reactions are grouped by the KEGG pathway of their KEGG reaction, so a group may be only a fragment of its pathway.

1. Acetyl-CoA C-acyltransferase (tetradecanoyl-CoA) (r), EC 2.3.1.9, 2.3.1.16, 2.3.1.155
   Tetradecanoyl-CoA (n-C14:0CoA) + Acetyl-CoA <=> 3-Oxohexadecanoyl-CoA + Coenzyme A  (cytosol)
   Genes: fadI or fadA
   Rhea 18163, 18164; KEGG R03991; MetaNetX MNXR95203

2. 3-hydroxyacyl-CoA dehydrogenase (3-oxohexadecanoyl-CoA), EC 1.1.1.35, 1.1.1.211
   3-Oxohexadecanoyl-CoA + H+ + Nicotinamide adenine dinucleotide - reduced <=> (S)-3-Hydroxyhexadecanoyl-CoA + Nicotinamide adenine dinucleotide  (cytosol)
   Genes: fadJ or fadB
   Rhea 31161, 31160; KEGG R04737; MetaNetX MNXR100548

3. 3-hydroxyacyl-CoA dehydratase (3-hydroxyhexadecanoyl-CoA), EC 4.2.1.17, 4.2.1.74
   (S)-3-Hydroxyhexadecanoyl-CoA <=> Trans-Hexadec-2-enoyl-CoA + H2O  (cytosol)
   Genes: fadJ or fadB
   Rhea 31163, 31166; KEGG R04738; MetaNetX MNXR97892

4. Acyl-CoA dehydrogenase (hexadecanoyl-CoA), EC 1.3.99.3, 1.3.8.9, 1.3.99.-, 1.3.3.6, 1.3.8.8, 1.3.8.7
   Flavin adenine dinucleotide oxidized + Palmitoyl-CoA (n-C16:0CoA) <=> Flavin adenine dinucleotide reduced + Trans-Hexadec-2-enoyl-CoA  (cytosol)
   Genes: fadE
   Rhea 43449, 30748; KEGG R01279; MetaNetX MNXR95301

5. 3-hydroxyacyl-CoA dehydrogenase (3-oxohexadecanoyl-CoA), EC 1.1.1.35, 1.1.1.211
   (S)-3-Hydroxyhexadecanoyl-CoA + Nicotinamide adenine dinucleotide => 3-Oxohexadecanoyl-CoA + H+ + Nicotinamide adenine dinucleotide - reduced  (cytosol)
   Genes: fadB or fadJ
   Rhea 31161, 31160; KEGG R04737; MetaNetX MNXR100548

6. Acetyl-CoA C-acyltransferase (butanoyl-CoA) (r), EC 2.3.1.9, 2.3.1.16
   Acetyl-CoA + Butanoyl-CoA <=> 3-Oxohexanoyl-CoA + Coenzyme A  (cytosol)
   Genes: fadI or fadA
   Rhea 31114, 31113; KEGG R01177; MetaNetX MNXR95196

7. 3-hydroxyacyl-CoA dehydrogenase (3-oxohexanoyl-CoA), EC 1.1.1.35, 1.1.1.211
   3-Oxohexanoyl-CoA + H+ + Nicotinamide adenine dinucleotide - reduced <=> (S)-3-Hydroxyhexanoyl-CoA + Nicotinamide adenine dinucleotide  (cytosol)
   Genes: fadB or fadJ
   Rhea 31145, 31144; KEGG R04748; MetaNetX MNXR100543

8. 3-hydroxyacyl-CoA dehydratase (3-hydroxyhexanoyl-CoA), EC 4.2.1.17, 4.2.1.74
   (S)-3-Hydroxyhexanoyl-CoA <=> Trans-Hex-2-enoyl-CoA + H2O  (cytosol)
   Genes: fadJ or fadB
   Rhea 30548, 30547; KEGG R04749; MetaNetX MNXR97886

9. 3-hydroxyacyl-CoA dehydrogenase (3-oxohexanoyl-CoA), EC 1.1.1.35, 1.1.1.211
   (S)-3-Hydroxyhexanoyl-CoA + Nicotinamide adenine dinucleotide => 3-Oxohexanoyl-CoA + H+ + Nicotinamide adenine dinucleotide - reduced  (cytosol)
   Genes: fadB or fadJ
   Rhea 31145, 31144; KEGG R04748; MetaNetX MNXR100543

10. Acetyl-CoA C-acyltransferase (octanoyl-CoA) (r), EC 2.3.1.9, 2.3.1.16
   Octanoyl-CoA (n-C8:0CoA) + Acetyl-CoA <=> 3-Oxodecanoyl-CoA + Coenzyme A  (cytosol)
   Genes: fadI or fadA
   Rhea 31087, 31089; KEGG R03778; MetaNetX MNXR95198

11. 3-hydroxyacyl-CoA dehydrogenase (3-oxodecanoyl-CoA), EC 1.1.1.35, 1.1.1.211
   3-Oxodecanoyl-CoA + H+ + Nicotinamide adenine dinucleotide - reduced <=> (S)-3-Hydroxydecanoyl-CoA + Nicotinamide adenine dinucleotide  (cytosol)
   Genes: fadB or fadJ
   Rhea 31190, 31187; KEGG R04743; MetaNetX MNXR100545

12. 3-hydroxyacyl-CoA dehydratase (3-hydroxydecanoyl-CoA), EC 4.2.1.17, 4.2.1.74
   (S)-3-Hydroxydecanoyl-CoA <=> Trans-Dec-2-enoyl-CoA + H2O  (cytosol)
   Genes: fadJ or fadB
   Rhea 31193, 31191; KEGG R04744; MetaNetX MNXR97889

13. 3-hydroxyacyl-CoA dehydrogenase (3-oxodecanoyl-CoA), EC 1.1.1.35, 1.1.1.211
   (S)-3-Hydroxydecanoyl-CoA + Nicotinamide adenine dinucleotide => 3-Oxodecanoyl-CoA + H+ + Nicotinamide adenine dinucleotide - reduced  (cytosol)
   Genes: fadB or fadJ
   Rhea 31190, 31187; KEGG R04743; MetaNetX MNXR100545

14. Acetyl-CoA C-acyltransferase (dodecanoyl-CoA) (r), EC 2.3.1.9, 2.3.1.16
   Dodecanoyl-CoA (n-C12:0CoA) + Acetyl-CoA <=> 3-Oxotetradecanoyl-CoA + Coenzyme A  (cytosol)
   Genes: fadI or fadA
   Rhea 31093, 31094; KEGG R03858; MetaNetX MNXR95201

15. 3-hydroxyacyl-CoA dehydrogenase (3-oxotetradecanoyl-CoA), EC 1.1.1.35, 1.1.1.211
   3-Oxotetradecanoyl-CoA + H+ + Nicotinamide adenine dinucleotide - reduced <=> (S)-3-Hydroxytetradecanoyl-CoA + Nicotinamide adenine dinucleotide  (cytosol)
   Genes: fadB or fadJ
   Rhea 31169, 31167; KEGG R04739; MetaNetX MNXR100547

16. 3-hydroxyacyl-CoA dehydratase (3-hydroxytetradecanoyl-CoA), EC 4.2.1.17, 4.2.1.74
   (S)-3-Hydroxytetradecanoyl-CoA <=> Trans-Tetradec-2-enoyl-CoA + H2O  (cytosol)
   Genes: fadJ or fadB
   Rhea 31173, 31171; KEGG R04740; MetaNetX MNXR97891

17. Acyl-CoA dehydrogenase (tetradecanoyl-CoA), EC 1.3.99.3, 1.3.8.9, 1.3.99.-, 1.3.3.6, 1.3.8.8, 1.3.8.7
   Flavin adenine dinucleotide oxidized + Tetradecanoyl-CoA (n-C14:0CoA) <=> Flavin adenine dinucleotide reduced + Trans-Tetradec-2-enoyl-CoA  (cytosol)
   Genes: fadE
   Rhea 28361, 28358; KEGG R03990; MetaNetX MNXR95300

18. 3-hydroxyacyl-CoA dehydrogenase (3-oxotetradecanoyl-CoA), EC 1.1.1.35, 1.1.1.211
   (S)-3-Hydroxytetradecanoyl-CoA + Nicotinamide adenine dinucleotide => 3-Oxotetradecanoyl-CoA + H+ + Nicotinamide adenine dinucleotide - reduced  (cytosol)
   Genes: fadB or fadJ
   Rhea 31169, 31167; KEGG R04739; MetaNetX MNXR100547

19. Acetyl-CoA C-acetyltransferase, EC 2.3.1.9
   2 Acetyl-CoA <=> Acetoacetyl-CoA + Coenzyme A  (cytosol)
   Genes: atoB or fadI or fadA
   Rhea 21038, 21037; KEGG R00238; MetaNetX MNXR95194

20. 3-hydroxyacyl-CoA dehydrogenase (acetoacetyl-CoA), EC 1.1.1.35
   Acetoacetyl-CoA + H+ + Nicotinamide adenine dinucleotide - reduced <=> (S)-3-Hydroxybutanoyl-CoA + Nicotinamide adenine dinucleotide  (cytosol)
   Genes: fadB or fadJ
   Rhea 30801, 30802; KEGG R01975; MetaNetX MNXR100541

21. 3-hydroxyacyl-CoA dehydratase (3-hydroxybutanoyl-CoA), EC 4.2.1.150, 4.2.1.17, 4.2.1.55
   (S)-3-Hydroxybutanoyl-CoA <=> Crotonoyl-CoA + H2O  (cytosol)
   Genes: fadJ or fadB
   Rhea 26559, 26558; KEGG R03026; MetaNetX MNXR97883

22. 3-hydroxyacyl-CoA dehydrogenase (acetoacetyl-CoA), EC 1.1.1.35
   (S)-3-Hydroxybutanoyl-CoA + Nicotinamide adenine dinucleotide => Acetoacetyl-CoA + H+ + Nicotinamide adenine dinucleotide - reduced  (cytosol)
   Genes: fadB or fadJ
   Rhea 30801, 30802; KEGG R01975; MetaNetX MNXR100541

23. Acyl-CoA dehydrogenase (dodecanoyl-CoA), EC 1.3.99.3, 1.3.99.-, 1.3.3.6, 1.3.8.8, 1.3.8.7
   Dodecanoyl-CoA (n-C12:0CoA) + Flavin adenine dinucleotide oxidized <=> Trans-Dodec-2-enoyl-CoA + Flavin adenine dinucleotide reduced  (cytosol)
   Genes: fadE
   Rhea 47298, 47296; KEGG R03857; MetaNetX MNXR95299

24. 3-hydroxyacyl-CoA dehydratase (3-hydroxydodecanoyl-CoA), EC 4.2.1.17, 4.2.1.74
   (S)-3-Hydroxydodecanoyl-CoA <=> Trans-Dodec-2-enoyl-CoA + H2O  (cytosol)
   Genes: fadJ or fadB
   Rhea 31078, 31075; KEGG R04170; MetaNetX MNXR97890

25. Acyl-CoA dehydrogenase (octanoyl-CoA), EC 1.3.99.3, 1.3.99.-, 1.3.3.6, 1.3.8.8, 1.3.8.7
   Flavin adenine dinucleotide oxidized + Octanoyl-CoA (n-C8:0CoA) <=> Flavin adenine dinucleotide reduced + Trans-Oct-2-enoyl-CoA  (cytosol)
   Genes: fadE
   Rhea 48182, 30945; KEGG R03777; MetaNetX MNXR95304

26. 3-hydroxyacyl-CoA dehydratase (3-hydroxyoctanoyl-CoA), EC 4.2.1.17, 4.2.1.74
   (S)-3-Hydroxyoctanoyl-CoA <=> Trans-Oct-2-enoyl-CoA + H2O  (cytosol)
   Genes: fadJ or fadB
   Rhea 31202, 31200; KEGG R04746; MetaNetX MNXR97888

27. Acyl-CoA dehydrogenase (butanoyl-CoA), EC 1.3.99.3, 1.3.8.1, 1.3.99.-, 1.3.3.6, 1.3.8.7
   Butanoyl-CoA + Flavin adenine dinucleotide oxidized => Crotonoyl-CoA + Flavin adenine dinucleotide reduced  (cytosol)
   Genes: fadE
   Rhea 24006, 30733; KEGG R01175; MetaNetX MNXR95302

28. Glutaryl-CoA synthetase, EC 6.2.1.6
   ATP + Coenzyme A + Glutarate => Glutaryl-CoA mitochondria + ADP + Phosphate  (cytosol)
   Genes: sucD
   Rhea 14172, 14169; KEGG R02402; MetaNetX MNXR100212

29. 3-hydroxyacyl-CoA dehydrogenase (3-oxododecanoyl-CoA), EC 1.1.1.35, 1.1.1.211
   3-Oxododecanoyl-CoA + H+ + Nicotinamide adenine dinucleotide - reduced <=> (S)-3-Hydroxydodecanoyl-CoA + Nicotinamide adenine dinucleotide  (cytosol)
   Genes: fadB or fadJ
   Rhea 31182, 31181; KEGG R04741; MetaNetX MNXR100546

30. 3-hydroxyacyl-CoA dehydrogenase (3-oxododecanoyl-CoA), EC 1.1.1.35, 1.1.1.211
   (S)-3-Hydroxydodecanoyl-CoA + Nicotinamide adenine dinucleotide => 3-Oxododecanoyl-CoA + H+ + Nicotinamide adenine dinucleotide - reduced  (cytosol)
   Genes: fadB or fadJ
   Rhea 31182, 31181; KEGG R04741; MetaNetX MNXR100546

31. 3-hydroxyacyl-CoA dehydrogenase (3-oxooctanoyl-CoA), EC 1.1.1.35, 1.1.1.211
   3-Oxooctanoyl-CoA + H+ + Nicotinamide adenine dinucleotide - reduced <=> (S)-3-Hydroxyoctanoyl-CoA + Nicotinamide adenine dinucleotide  (cytosol)
   Genes: fadB or fadJ
   Rhea 31196, 31198; KEGG R04745; MetaNetX MNXR100544

32. 3-hydroxyacyl-CoA dehydrogenase (3-oxooctanoyl-CoA), EC 1.1.1.35, 1.1.1.211
   (S)-3-Hydroxyoctanoyl-CoA + Nicotinamide adenine dinucleotide => 3-Oxooctanoyl-CoA + H+ + Nicotinamide adenine dinucleotide - reduced  (cytosol)
   Genes: fadJ or fadB
   Rhea 31196, 31198; KEGG R04745; MetaNetX MNXR100544

Genes: fadJ, fadB, fadI, fadA, atoB, fadE, sucD

Subsystem: Fatty acid degradation